Copz1 (MGI:MGI:1929063)
Organism: Mus musculus
Type: Gene Ontology causal activity model

Annotated activities:
- Copz1 has no recorded molecular function [GO_REF:0000015]
Other statements:
- Copz1 (part of COPI vesicle coat) [GO_REF:0000008]